Fcer2a
Organism: Mus musculus

Receptors in cell-cell communication lists:
Cr2 (Complement receptor type 2): listed by CellChatDB v2, ConnectomeDB2025, LIANA mouse consensus; CD23 signalling; cell-cell contact; inferred from the human pair; PMID 16785534, 16172256, 7515913
Itgam+Itgb2: listed by CellChatDB v2, LIANA mouse consensus; CD23 signalling; cell-cell contact; PMID 7621072
Itgav+Itgb3: listed by CellChatDB v2, LIANA mouse consensus; CD23 signalling; cell-cell contact; PMID 10037797
Itgax+Itgb2: listed by CellChatDB v2, LIANA mouse consensus; CD23 signalling; cell-cell contact; PMID 7621072
Itgam (Integrin alpha-M): listed by ConnectomeDB2025; inferred from the human pair; PMID 7621072
Itgav (Integrin alpha-V): listed by ConnectomeDB2025; inferred from the human pair; PMID 22560905
Itgax (Integrin alpha-X): listed by ConnectomeDB2025; inferred from the human pair; PMID 7621072
Itgb2 (Integrin beta-2): listed by ConnectomeDB2025; inferred from the human pair; PMID 7621072
Itgb3 (Integrin beta-3): listed by ConnectomeDB2025; inferred from the human pair; PMID 22560905
Itgb5 (Integrin beta-5): listed by ConnectomeDB2025; inferred from the human pair; PMID 22560905